Organism: Homo sapiens

Regulation collected from pathway and interaction resources:
Binding partners, no direction known: TBC1D1 [HuRI, IntAct; PMID 32296183]

Intercellular roles and location: ecm, extracellular, intracellular

Target: TNNC2
Identifier: P02585
Protein name: Troponin C, skeletal muscle